2,6-dichloro-(1,4)benzoquinone
Homo sapiens, Comparative Toxicogenomics Database, MeSH C582717

Interactions in context:
- ABCC4 protein inhibits the reaction [2,6-dichloro-(1,4)benzoquinone results in increased abundance of Reactive Oxygen Species] (PMID 28885828)
- ABCC4 protein results in decreased susceptibility to 2,6-dichloro-(1,4)benzoquinone (PMID 28885828)
- ABCC4 protein results in increased export of [2,6-dichloro-(1,4)benzoquinone binds to Glutathione] (PMID 28885828)

Effects on cell and tissue processes:
- 2,6-dichloro-(1,4)benzoquinone results in increased positive regulation of cell death, in HEK293 Cells (PMID 28885828)
- ABCC4 protein inhibits the reaction [2,6-dichloro-(1,4)benzoquinone results in increased positive regulation of cell death], in HEK293 Cells (PMID 28885828)
- Glutathione deficiency inhibits the reaction [ABCC4 protein inhibits the reaction [2,6-dichloro-(1,4)benzoquinone results in increased positive regulation of cell death]], in HEK293 Cells (PMID 28885828)
- Glutathione inhibits the reaction [2,6-dichloro-(1,4)benzoquinone results in increased positive regulation of cell death], in HEK293 Cells (PMID 28885828)
- 2,6-dichloro-(1,4)benzoquinone results in increased positive regulation of reactive oxygen species biosynthetic process, in HEK293 Cells (PMID 28885828)
- ABCC4 protein inhibits the reaction [2,6-dichloro-(1,4)benzoquinone results in increased positive regulation of reactive oxygen species biosynthetic process], in HEK293 Cells (PMID 28885828)
